One subsystem of papla-GEM, a genome-scale metabolic model of Papiliotrema laurentii: 2 reactions and 1 gene.

reaction | equation | compartment | EC | gene rule | PMID
phytoene dehydrogenase | 15-cis-phytoene + 3 NAD <=> neurosporene + 3 H+ + 3 NADH | cytoplasm | 1.3.99.28 | PAPLA_00048 | -
phytoene dehydrogenase | neurosporene + H+ + NADH + oxygen <=> lycopene + 2 H2O + NAD | cytoplasm | 1.3.99.31 | PAPLA_00048 | -

Subsystem: Caretonoid metabolism